LHRH, N-acetyl-(4-chlorophenylalanyl)(1)-(4-chlorophenylalanyl)(2)-tryptophyl(3)-arginyl(6)-alanine(10)-
Rattus norvegicus, Comparative Toxicogenomics Database, MeSH C042691

Interactions in context:
- LHRH, N-acetyl-(4-chlorophenylalanyl)(1)-(4-chlorophenylalanyl)(2)-tryptophyl(3)-arginyl(6)-alanine(10)- inhibits the reaction [Haloperidol results in increased expression of PRL protein] (PMID 3906589)
